# SLC4101431
Type: synthetic organic

Targets:
1. sphingosine kinase 1 [SPHK1] (inhibitor, inhibition; pKi 5.1; human; PMID 28406646)
2. sphingosine kinase 2 [SPHK2] (inhibitor, inhibition, selective; pKi 7.1; human; PMID 28406646)